Organism: Acidithiobacillus ferrooxidans (strain ATCC 53993 / BNL-5-31) (Leptospirillum ferrooxidans (ATCC 53993))

Sub-pathway: dimethylallyl diphosphate from (2E)-4-hydroxy-3-methylbutenyl diphosphate
Step 1 of 1: 4-hydroxy-3-methylbut-2-enyl diphosphate reductase, gene ispH (Lferr_2858), UniProt B5ERJ7, EC 1.17.7.4
  isopentenyl diphosphate + 2 oxidized [2Fe-2S]-[ferredoxin] + H2O = (2E)-4-hydroxy-3-methylbut-2-enyl diphosphate + 2 reduced [2Fe-2S]-[ferredoxin] + 2 H(+) [RHEA:24488]
  dimethylallyl diphosphate + 2 oxidized [2Fe-2S]-[ferredoxin] + H2O = (2E)-4-hydroxy-3-methylbut-2-enyl diphosphate + 2 reduced [2Fe-2S]-[ferredoxin] + 2 H(+) [RHEA:24825]
  Cofactors: [4Fe-4S] cluster
  Function: Catalyzes the conversion of 1-hydroxy-2-methyl-2-(E)-butenyl 4-diphosphate (HMBPP) into a mixture of isopentenyl diphosphate (IPP) and dimethylallyl diphosphate (DMAPP). Acts in the terminal step of the DOXP/MEP pathway for isoprenoid precursor biosynthesis.
  Evidence for the pathway: by sequence model

Pathway: dimethylallyl diphosphate biosynthesis (isoprenoid biosynthesis) in Acidithiobacillus ferrooxidans (strain ATCC 53993 / BNL-5-31) (Leptospirillum ferrooxidans (ATCC 53993)).
